# UCSF7447
Type: synthetic organic

Targets:
1. MT1 receptor [MTNR1A] (antagonist, inverse agonist, selective; pEC50 7.3; human; PMID 32040955)
2. MT2 receptor [MTNR1B] (agonist, inverse agonist; pEC50 6.0; human; PMID 32040955)